# ABT-239
Type: synthetic organic

Targets:
1. H1 receptor [HRH1] (antagonist, inverse agonist; pKi 5.8; human; PMID 15608078)
2. H2 receptor [HRH2] (antagonist, inverse agonist; pKi 5.2; human; PMID 15608078)
3. H3 receptor [HRH3] (antagonist, inverse agonist; pKi 9.4; human; PMID 15608078)
4. H3 receptor [Hrh3] (antagonist, inverse agonist; pKi 8.9; rat; PMID 15608078)